Regulated entity: gamma-secretase
Type: complex
Organism: Homo sapiens
Identifier: SIGNOR-C98
Members: PSEN1, NCSTN, APH1A, PSENEN

Curated causal relations that act on it:
1. IFITM3 (Interferon-induced transmembrane protein 3) up-regulates the activity of gamma-secretase (complex) by binding.
  Evidence (PMID 32879487; Mus musculus): IFITM3 directly binds to γ-secretase. IFITM3 KO reduced γ-secretase activity for both Aβ40 and Aβ42 cleavages as compared to the EV (empty vector guide RNA) cell line by 36% and 27%, respectively (Fig. 2d, bar 1 and 3).
2. PSEN1 (Presenilin-1) up-regulates gamma-secretase (complex) by cleavage.
  Evidence (PMID 10497236; Homo sapiens; Gamma secretase subunit that leads a proteolitic cleavage through Asp257 and Asp385 after transport to cell surface.): Presenilin-1 (ps1), a polytopic membrane protein primarily localized to the endoplasmic reticulum, is required for efficient proteolysis of both notch and beta-amyloid precursor protein (app) within their trans- membrane domains.
  Evidence (PMID 10593990; Homo sapiens; Gamma secretase subunit that leads a proteolitic cleavage through Asp257 and Asp385 after transport to cell surface.): Presenilin-1 (ps1), a polytopic membrane protein primarily localized to the endoplasmic reticulum, is required for efficient proteolysis of both notch and beta-amyloid precursor protein (app) within their trans- membrane domains.
3. APH1A (Gamma-secretase subunit APH-1A) is a component of gamma-secretase (complex).
  Evidence (PMID 25610395; Homo sapiens): -Secretase is a four subunit, 19-pass transmembrane enzymeBiochemical studies indicated that -secretase activity is catalyzed by the presenilin (PS)-containing macromolecular complex (Li et al., 2000a). The search for other components of the complex revealed three additional proteins: nicastrin (Nct), anterior pharynx-defective-1 (Aph-1), and presenilin enhancer-2 (Pen-2)
4. NCSTN (Nicastrin) is a component of gamma-secretase (complex).
  Evidence (PMID 25610395; Homo sapiens): -Secretase is a four subunit, 19-pass transmembrane enzymeBiochemical studies indicated that -secretase activity is catalyzed by the presenilin (PS)-containing macromolecular complex (Li et al., 2000a). The search for other components of the complex revealed three additional proteins: nicastrin (Nct), anterior pharynx-defective-1 (Aph-1), and presenilin enhancer-2 (Pen-2)
5. PSEN1 (Presenilin-1) is a component of gamma-secretase (complex).
  Evidence (PMID 25610395; Homo sapiens): -Secretase is a four subunit, 19-pass transmembrane enzymeBiochemical studies indicated that -secretase activity is catalyzed by the presenilin (PS)-containing macromolecular complex (Li et al., 2000a). The search for other components of the complex revealed three additional proteins: nicastrin (Nct), anterior pharynx-defective-1 (Aph-1), and presenilin enhancer-2 (Pen-2)
6. PSENEN (Gamma-secretase subunit PEN-2) is a component of gamma-secretase (complex).
  Evidence (PMID 25610395; Homo sapiens): -Secretase is a four subunit, 19-pass transmembrane enzymeBiochemical studies indicated that -secretase activity is catalyzed by the presenilin (PS)-containing macromolecular complex (Li et al., 2000a). The search for other components of the complex revealed three additional proteins: nicastrin (Nct), anterior pharynx-defective-1 (Aph-1), and presenilin enhancer-2 (Pen-2)